Reaction: Ergothioneine <=> Thiourocanic acid + Trimethylamine
KEGG reaction R04877

Equation
Ergothioneine <=> Thiourocanic acid + Trimethylamine

Compounds
Trimethylamine (C00565, C3H9N)
Ergothioneine (C05570, C9H16N3O2S)
Thiourocanic acid (C05571, C6H6N2O2S)

Substrate-product pairs
Ergothioneine / Thiourocanic acid (RC01230)

Pathways
Histidine metabolism (map00340)
Metabolic pathways (map01100)

Comment
ergothionase
